beta-Naphthoflavone
organism not stated, Comparative Toxicogenomics Database, MeSH D019324

Beta-Naphthoflavone results in decreased activity of protein:
- CYP1A1, CYP1A2 (PMID 19563207)

Beta-Naphthoflavone results in increased expression of:
- CYP1A1, CYP1A2 (PMID 15507517)

Beta-Naphthoflavone binds to protein:
- AHR (PMID 22429928)

Beta-Naphthoflavone results in increased expression of mRNA:
- NQO1 (PMID 8375015)

Interactions in context:
- beta-Naphthoflavone binds to and results in increased activity of AHR protein (PMID 15579409, 15833929, 17220082)
